A biochemical reaction

## Equation
Cholesteryl-beta-D-glucoside + H2O <=> Cholesterol + D-Glucose

## Compounds
- H2O (C00001, H2O)
- D-Glucose (C00031, C6H12O6)
- Cholesterol (C00187, C27H46O)
- Cholesteryl-beta-D-glucoside (C03855, C33H56O6)

## Substrate-product pairs
- D-Glucose / Cholesteryl-beta-D-glucoside (RC00049)
- Cholesterol / Cholesteryl-beta-D-glucoside (RC00049)

Name of this reaction: cholesteryl-beta-D-glucoside glucohydrolase
KEGG reaction R01460

## Enzymes
- steryl-beta-glucosidase (EC 3.2.1.104)

## Cross-references
- RHEA: 11959
